Pathway: pyridoxine 5'-phosphate biosynthesis
Organism: Mycobacterium tuberculosis (strain CDC 1551 / Oshkosh)

Class: Cofactor biosynthesis

Sub-pathway: pyridoxine 5'-phosphate from D-erythrose 4-phosphate
Step 3 of 5: Phosphoserine aminotransferase, gene serC (MT0907), UniProt P9WQ72, EC 2.6.1.52
  O-phospho-L-serine + 2-oxoglutarate = 3-phosphooxypyruvate + L-glutamate [RHEA:14329]
  4-(phosphooxy)-L-threonine + 2-oxoglutarate = (R)-3-hydroxy-2-oxo-4-phosphooxybutanoate + L-glutamate [RHEA:16573]
  Cofactors: pyridoxal 5'-phosphate
  Location: Cytoplasm
  Function: Catalyzes the reversible conversion of 3-phosphohydroxypyruvate to phosphoserine and of 3-hydroxy-2-oxo-4-phosphonooxybutanoate to phosphohydroxythreonine.
